Caption: Mechanism of F. prausnitzii in alleviating sepsis-induced lung injury via the gut-lung axis. (A) Clinical 16S rRNA sequencing reveals depletion of F. prausnitzii in patients with S-ALI. (B) Pre-treatment with F. prausnitzii via the gut-lung axis regulates the AA-LXA4-Nrf2-HO-1 pathway and restores gut microecology, ultimately reducing pulmonary inflammation, oxidative stress, and vascular permeability, and alleviating S-ALI
Paper: Faecalibacterium prausnitzii ameliorates sepsis-induced acute lung injury via gut-lung axis by regulating arachidonic acid-LXA4-Nrf2-HO-1 pathway and restoring gut microecology. Xiaoli Feng, et al. Front Microbiol. 2026 May 28;17(NA). PMC13255568, F10
Pathway figure: Faecalibacterium prausnitzii alleviates sepsis-induced lung injury via gut-lung axis and AA-LXA4-Nrf2-HO-1 pathway
